Disease: Beriberi
KEGG disease H01566
Category: Endocrine and metabolic disease

Beriberi is the classical syndrome caused by thiamine (vitamin B1) deficiency. Beriberi has two major clinical manifestations, dry beriberi characterized by neurologic manifestations that include peripheral neuropathy and acute encephalopathy, and wet beriberi with cardiovascular involvement including high cardiac output heart failure. Rarely, a fulminant or pernicious variant, termed Shoshin beriberi may occur, and is characterized by cardiovascular collapse. Appropriate management of this form is mandatory since thiamine supplementation leads to rapid recovery while untreated forms are fatal.

## Drugs
- Thiamine hydrochloride

## Classification
- Human diseases in ICD-11 classification > 05 Endocrine, nutritional or metabolic diseases > Nutritional disorders > Undernutrition > 5B5A  Vitamin B1 deficiency

## Cross-references
- ICD-11: 5B5A.0
- MeSH: D001602

## References
- Dabar G et al. Shoshin Beriberi in Critically-Ill patients: case series. Nutr J 14:51 (2015) doi:10.1186/s12937-015-0039-7
- Coelho LS et al. Thiamin deficiency as a cause of reversible cor pulmonale. Arq Bras Cardiol 91:e7-9 (2008) doi:10.1590/S0066-782X2008001300013
- DiNicolantonio JJ et al. Thiamine supplementation for the treatment of heart failure: a review of the literature. Congest Heart Fail 19:214-22 (2013) doi:10.1111/chf.12037
